Caption: Illustrating RAS/RAF/MEK and PI3K/AKT pathway followed by CMS3 tumors with available drugs and their targets
Paper: Consensus Molecular Subtypes (CMS) Classification: a progress towards Subtype-Driven treatments in colorectal cancer. Akshay Kantha, et al. World J Surg Oncol. 2026;24(NA). PMC12763931, F4
Pathway figure: Consensus Molecular Subtypes (CMS) Classification: a progress towards Subtype-Driven treatments in colorectal cancer
